Organism: Homo sapiens
Source: UniProt keyword, keyword

Members (17):
1. C5, C6, C7, C8A, C8B, C8G, C9, GSDMB, GZMA, GZMB, GZMH, GZMM, MICA, MICB, NINJ1, NKG7, PRF1

Category: Cytolysis